Regulon: AzrR regulon
Organism: Shewanella amazonensis SB2B
Source: RegPrecise 3
Regulator type: Transcription factor
Regulation mode: repressor
Size: 4 genes in 2 operons
Method: comparative genomics reconstruction; positions are relative to the first gene's start codon
Biological process: Superoxide stress response
Effector: Paraquat
Regulator family: [Other]
Regulator locus tag: Sama_2786
Regulog: AzrR - Shewanellaceae

Regulated operons:
- azrR. Site: CTTTACTTAATTATGTAAAG at -106 (score 6.7). Genes: azrR (Sama_2786): putative transcriptional regulator of azoreductase, AsnC family.
- azr-Sden_0935-SO3586. Site: CTTTACATAATTAAGTAAAG at -77 (score 6.7). Genes: azr (Sama_2787): NADPH-dependent FMN reductase; Sden_0935 (Sama_2788): Glyoxalase/dioxygenase superfamily protein; SO3586 (Sama_2789): Glyoxalase family protein.
